# nNos-Capon-Syn1 complex
Organism: Rattus norvegicus
Source: CORUM 5.0

Subunits:
1. Nos1
2. Nos1ap
3. Syn1